Lims1 (MGI:MGI:1195263)
GO-CAM causal activity model. Organism: Mus musculus.

Annotated activities:
- Lims1 acts causally upstream of or within negative regulation of apoptotic process [PMID 24058607]
- Lims1 acts causally upstream of or within cell-matrix adhesion (occurs in primitive endoderm) [PMID 15976450]
- Lims1 acts causally upstream of or within establishment or maintenance of cell polarity (occurs in epiblast cell) [PMID 15976450]
- Lims1 acts causally upstream of or within negative regulation of neural precursor cell proliferation (occurs in dentate gyrus) [PMID 24719101]
- Lims1 acts causally upstream of or within negative regulation of neural precursor cell proliferation (occurs in brain subventricular zone) [PMID 24719101]
- Lims1 acts causally upstream of or within negative regulation of hepatocyte proliferation [PMID 24058607]
- Lims1 acts causally upstream of or within cell-cell junction organization [PMID 19652092]
- Lims1 acts causally upstream of or within negative regulation of epithelial cell proliferation [PMID 24058607]
- Lims1 acts causally upstream of or within positive regulation of integrin-mediated signaling pathway [PMID 19652092]
- Lims1 acts causally upstream of or within chordate embryonic development (results in development of embryo) [PMID 15798193]
- Lims1 acts causally upstream of or within cell-cell adhesion [PMID 15976450]
- Lims1 has protein binding; input Ilk [PMID 12432066]
- Lims1 has protein binding; input Tmsb4x [PMID 15565145]
- Lims1 has protein binding; input Parva [PMID 12432066]
Other statements:
- Lims1 (located in focal adhesion) [PMID 12432066]